Organism: Salmonella paratyphi C (strain RKS4594)

Sub-pathway: D-glyceraldehyde 3-phosphate and glycerone phosphate from D-tagatose 6-phosphate
Step 2 of 2: D-tagatose-1,6-bisphosphate aldolase subunit GatY, gene gatY (SPC_3327), UniProt C0PZ24, EC 4.1.2.40
  D-tagatofuranose 1,6-bisphosphate = D-glyceraldehyde 3-phosphate + dihydroxyacetone phosphate [RHEA:22948]
  Cofactors: Zn(2+)
  Function: Catalytic subunit of the tagatose-1,6-bisphosphate aldolase GatYZ, which catalyzes the reversible aldol condensation of dihydroxyacetone phosphate (DHAP or glycerone-phosphate) with glyceraldehyde 3-phosphate (G3P) to produce tagatose 1,6-bisphosphate (TBP). Requires GatZ subunit for full activity and stability. Is involved in the catabolism of galactitol.
  Evidence for the pathway: by sequence model

Pathway: D-tagatose 6-phosphate degradation (carbohydrate metabolism) in Salmonella paratyphi C (strain RKS4594).
